# allantoate transporter (peroxisome) (3-hydroxy-3-methylglutaryl-CoA transporter, ?, UniProt Z0Z000)

Organism: Arabidopsis thaliana

## Function
3-hydroxy-3-methylglutaryl-CoA transporter is a predicted transporter localized to the mitochondria inner membrane that is theorized to import 3-hydroxy-3-methylglutaryl-CoA into the mitochondrial matrix from the cytosol.

## Transport
Allantoic acid: Peroxisome => Cytosol; transporter in Peroxisome